Regulon: PdhR regulon
Species: Vibrio fischeri ES114
Database: RegPrecise 3
Biological process: Pyruvate metabolism
Effector: Pyruvate
Regulator family: GntR/Others
Regulator locus tag: VF_2182
Regulog: PdhR - Vibrionales
Regulator type: Transcription factor
Regulation mode: repressor
Size: 4 genes in 1 operons
Method: comparative genomics reconstruction; positions are relative to the first gene's start codon

Regulated operons:
Operon pdhR-aceE-aceF-lpdA
  Sites: ATTGGTCTTACCAAT at -215 (score 6.2); ATTGGTAATACCAAT at -80 (score 6.1)
  pdhR (VF_2182): Transcriptional repressor for pyruvate dehydrogenase complex
  aceE (VF_2181): Pyruvate dehydrogenase E1 component (EC 1.2.4.1)
  aceF (VF_2179): Dihydrolipoamide acetyltransferase component of pyruvate dehydrogenase complex (EC 2.3.1.12)
  lpdA (VF_2178): Dihydrolipoamide dehydrogenase of pyruvate dehydrogenase complex (EC 1.8.1.4)
